ArgR regulon
Lactobacillus fermentum IFO 3956, RegPrecise 3

Biological process: Arginine degradation; Arginine biosynthesis
Effector: Arginine
Regulator family: ArgR
Regulator locus tag: LAF_1823, LAF_1258
Regulog: ArgR - Lactobacillaceae
Regulator type: Transcription factor
Regulation mode: repressor, activator
Size: 9 genes in 4 operons
Method: comparative genomics reconstruction; positions are relative to the first gene's start codon

Regulated operons:
- artM. Site: CTTGCATAATAATTCGTT at -63 (score 3.6). Genes: artM (LAF_0624): Arginine ABC transporter, ATP-binding protein.
- argC-argJ-argB-argD. Site: TGTGTATAAATATTTAGT at -220 (score 4.9). Genes: argC (LAF_0726): N-acetyl-gamma-glutamyl-phosphate reductase (EC 1.2.1.38); argJ (LAF_0725): Glutamate N-acetyltransferase (EC 2.3.1.35) / N-acetylglutamate synthase (EC 2.3.1.1); argB (LAF_0724): Acetylglutamate kinase (EC 2.7.2.8); argD (LAF_0723): Acetylornithine aminotransferase (EC 2.6.1.11).
- argG-argH. Site: CTTGCATTTTTATTTGAT at -136 (score 2.3). Genes: argG (LAF_1625): Argininosuccinate synthase (EC 6.3.4.5); argH (LAF_1624): Argininosuccinate lyase (EC 4.3.2.1).
- carA-carB. Site: CGTTCATAAATAACCAAT at -120 (score 3.3). Genes: carA (LAF_0727): Carbamoyl-phosphate synthase, small chain (EC 6.3.5.5); carB (LAF_0728): Carbamoyl-phosphate synthase, large chain (EC 6.3.5.5).
